IRAK2
Organism: Homo sapiens
Identifier: O43187
Protein name: Interleukin-1 receptor-associated kinase-like 2

Regulation collected from pathway and interaction resources:
- IRAK1 (Interleukin-1 receptor-associated kinase 1) activates IRAK2 [HINT, HPRD, InnateDB, Lit-BM-17, PhosphoPoint, SPIKE, Wang; PMID 10383454, 12138165, 16024789, 21903422, 24973222, 17145710]
- IL1R1 (Interleukin-1 receptor type 1) activates IRAK2 [HINT, HPRD, InnateDB, NetPath, SPIKE, SignaLink3, Wang; PMID 12659850, 9374458, 10854325, 23331499]
- Signalling regulators without a cited paper, each inhibits IRAK2: IL1RN [Wang]
- CTCF (Transcriptional repressor CTCF) induces transcription of IRAK2 [ENCODE-proximal, ExTRI, NTNU.Curated, PAZAR, TRRUST, DoRothEA confidence A; PMID 15670593]
- FOXP3 (Forkhead box protein P3) regulates transcription of IRAK2 [HTRIdb; PMID 20554955]
- hsa-miR-146;hsa-miR-146a targets the mRNA of IRAK2 [miRTarBase; PMID 20124483, 25889446]
- hsa-miR-15a-3p targets the mRNA of IRAK2 [miRTarBase; PMID 32706167]
- hsa-miR-16 targets the mRNA of IRAK2 [miRTarBase; PMID 32706167]
- hsa-miR-195-3p targets the mRNA of IRAK2 [miRTarBase; PMID 32706167]
- hsa-miR-497-3p targets the mRNA of IRAK2 [miRTarBase; PMID 32706167]
- Binding partners, no direction known: IL1RAP [InnateDB, Wang; PMID 12659850]; IRAK2 [HINT, HPRD, InnateDB, NetPath; PMID 10383454, 20485341, 24973222, 9374458]; IRAK4 [HINT, InnateDB, IntAct; PMID 20485341, 21903422, 24973222]; SESTD1 [HINT, InnateDB; PMID 21903422, 33961781]; TOLLIP [InnateDB, Wang; PMID 21903422]

Intercellular roles and location: intracellular, receptor
NetPath pathways: Interleukin-1 (IL-1)
SignaLink pathways: JAK/STAT